Text mining of the figure suggests these Homo sapiens genes: EIF2A, JAK2, STAT1, PML, SP100

Caption: Schematic representation of the multiple mechanisms by which HSV-1 blocks cellular IFN-based defense systems. (A) Accumulation of complementary RNA capable of annealing induces the synthesis of IFN and activates PKR (, ). Activated PKR dimerizes, phosphorylates eIF-2α and, in the absence of viral anti-IFN gene function, shuts off protein synthesis. (B) In cells infected with wild-type virus the γ134.5 protein binds and redirects phosphatase 1α to dephosphorylate eIF-2α (). Protein synthesis is not affected by activated PKR. (C) Secreted IFN binds IFN receptor to activate the signaling pathway. In the case of IFN-γ, the receptor-associated kinases Jak1 and Jak2 are activated and phosphorylate Stat1 (). These and associated proteins are translocated into the nucleus, where they induce antiviral proteins. The activation of antiviral response is mediated by PML (). (D) In wild-type-virus-infected cells, Jak1 disappears, PML is degraded, and the constituents of ND10 are dispersed (). As a result, the infected cell does not respond to exogenous IFN to curtail viral replication.
Paper: Herpes Simplex Virus 1 Gene Products Occlude the Interferon Signaling Pathway at Multiple Sites. Ana Virginia Chee, et al. J Virol. 2004 Apr;78(8):4185-4196. PMC374303, FIG. 8
Pathway figure: The multiple mechanisms by which HSV-1 blocks cellular IFN-based defense systems
